BLOC1S3 (biogenesis of lysosomal organelles complex-1, subunit 3)
Signalling relations curated in SPIKE. Organism: Homo sapiens.

- Interacts with: BLOC1S5 (Y2H) [PMID 17145710]; BLOC1S1 (Y2H) [PMID 15102850, 17145710]; BLOC1S6 (Y2H) [PMID 15102850, 17145710]; SNAPIN (Y2H) [PMID 15102850, 17145710]; BLOC1S3 [PMID 15102850]; BLOC1S3 [PMID 15102850]; DTNBP1 (Y2H) [PMID 15102850, 17145710]; BLOC1S2 (Y2H) [PMID 15102850, 17145710]